ULK1: innate immunity interactions
Curated in InnateDB. Organism: Homo sapiens.

ARG1 physically associates with ULK1 (physical association). anti tag coimmunoprecipitation, epithelial cell, embryonic kidney cell line, PMID 20562859